Enzyme: CDK2 (part 1 of 2)
Organism: Homo sapiens
Modification: phosphorylation
Protein name: Cyclin-dependent kinase 2

Substrates and sites (the sources may list a subunit or partner of the modifying enzyme):
AARS2: Thr673 [PhosphoSite]
ADD1: Ser644 [HPRD, PhosphoSite]; Thr645 [HPRD, PhosphoSite]
ADD3: Ser423 [HPRD, PhosphoSite, phosphoELM]
AFDN: Thr1335 [PhosphoSite]; Thr1352 [PhosphoSite]
AKIRIN2: Ser18 [HPRD, PhosphoSite, phosphoELM]; Ser21 [HPRD, PhosphoSite, phosphoELM]
AKT1: Ser477 [PhosphoSite, SIGNOR; PMID 24670654]; Thr479 [PhosphoSite, SIGNOR; PMID 24670654]
ALDH5A1: Thr181 [PhosphoSite]
AMOT: Ser847 [PhosphoSite]; Thr848 [PhosphoSite]; Ser852 [PhosphoSite]; Ser855 [PhosphoSite]
AMPH: Ser272 [HPRD, KEA, PhosphoSite, phosphoELM; PMID 17570479]; Ser276 [HPRD, KEA, PhosphoSite, phosphoELM; PMID 17570479]; Ser285 [HPRD, PhosphoSite, phosphoELM]
ANKLE2: Ser528 [HPRD, PhosphoSite, phosphoELM]
ANKRD17: Ser2042 [HPRD, PhosphoSite]; Ser2044 [HPRD, PhosphoSite]; Ser2045 [HPRD, PhosphoSite]; Ser2401 [HPRD, PhosphoSite]
APC: Ser1360 [HPRD, PhosphoSite, phosphoELM]
AR: Ser96 [PhosphoSite, REACH, Sparser; PMID 28408866, 31686397]
ARHGAP19: Thr476 [PhosphoSite]; Thr478 [PhosphoSite]
ARID1A: Ser363 [HPRD, PhosphoSite, phosphoELM]; Ser1320 [PhosphoSite]; Ser1322 [PhosphoSite]
ARID4A: Ser864 [HPRD, PhosphoSite, SIGNOR; PMID 21148318]; Ser1007 [PhosphoSite, RLIMS-P, SIGNOR; PMID 21148318]; Thr1124 [PhosphoSite]; Ser1140 [HPRD, PhosphoSite]; Ser1145 [PhosphoSite]
ATF2: Thr116 [HPRD, PhosphoSite, phosphoELM]
ATRIP: Ser224 [KEA, PhosphoSite, REACH, SIGNOR, phosphoELM; PMID 17638878, 20195506]; Ser239 [KEA, PhosphoSite, SIGNOR, phosphoELM; PMID 17638878]
BACC1: Ser96 [HPRD, PhosphoSite, phosphoELM]; Ser106 [PhosphoSite]; Ser110 [PhosphoSite]
BARD1: Ser148 [HPRD, PhosphoSite, phosphoELM]; Ser251 [HPRD, PhosphoSite]; Ser288 [PhosphoSite]; Thr299 [HPRD, PhosphoSite]
BAZ2A: Ser509 [HPRD, PhosphoSite]; Ser1183 [PhosphoSite]; Ser1184 [HPRD, PhosphoSite]
BCL2L1: Ser73 [REACH, RLIMS-P, SIGNOR, Sparser; PMID 27226901, 27239332]
BCLAF1: Thr840 [PhosphoSite]
BIN1: Thr348 [PhosphoSite]
BLM: Thr171 [SIGNOR; PMID 26028025]; Ser175 [PhosphoSite, SIGNOR; PMID 26028025]
BOD1L1: Ser2905 [HPRD, PhosphoSite]; Ser2907 [HPRD, PhosphoSite]; Ser2908 [PhosphoSite]; Ser2909 [PhosphoSite]
BRCA1: Ser114 [PhosphoSite, Sparser; PMID 32669350]; Ser314 [KEA; PMID 10373534, 10550055]; Ser353 [KEA; PMID 10373534, 10550055]; Ser355 [KEA; PMID 10373534, 10550055]; Ser393 [HPRD, KEA; PMID 10373534, 10550055]; Thr671 [KEA; PMID 10373534]; Thr926 [KEA; PMID 10373534]; Thr967 [HPRD, KEA, PhosphoSite; PMID 10373534]; Ser1201 [KEA; PMID 10373534, 10550055]; Ser1450 [HPRD; PMID 10373534]; Ser1456 [KEA; PMID 10373534, 10550055]; Ser1457 [HPRD; PMID 10373534]; Ser1460 [HPRD; PMID 10373534]; Ser1497 [BEL-Large-Corpus, HPRD, KEA, PhosphoSite, REACH, SIGNOR, Sparser, phosphoELM; PMID 10373534, 10550055, 15212693, 19683496, 26719576]; Ser1518 [HPRD, PhosphoSite, phosphoELM]
BRCA2: Thr77 [PhosphoSite]; Ser3291 [PhosphoSite, REACH, RLIMS-P, Sparser, dbPTM; PMID 25218637, 26295265, 15800615]
BTG1: Ser159 [HPRD, PhosphoSite]
C1orf198: Ser37 [PhosphoSite, phosphoELM]
C2orf49: Ser193 [HPRD, PhosphoSite, phosphoELM]; Thr197 [HPRD, PhosphoSite, phosphoELM]; Thr198 [HPRD, PhosphoSite, phosphoELM]
C9orf40: Ser67 [HPRD, PhosphoSite]; Ser69 [HPRD, PhosphoSite, phosphoELM]; Ser71 [PhosphoSite]
CABLES1: Ser273 [SIGNOR; PMID 11733001]
CALD1: Thr730 [HPRD, PhosphoSite, phosphoELM]
CAMSAP1: Ser1080 [HPRD, PhosphoSite, phosphoELM]
CC2D1A: Ser208 [HPRD, PhosphoSite, phosphoELM]
CCDC6: Ser244 [HPRD, KEA, PhosphoSite, SIGNOR, phosphoELM; PMID 17570479, 14712216]
CCNA2: Ser154 [KEA, PhosphoSite, SIGNOR; PMID 10652300]
CCNE1: Thr380 [KEA; PMID 14536078, 8861947]; Ser384 [KEA; PMID 14536078]; Ser387 [HPRD, KEA, PhosphoSite, SIGNOR, phosphoELM; PMID 15364936, 19561641]; Thr395 [HPRD, KEA, PhosphoSite, SIGNOR, phosphoELM; PMID 14536078, 15364936, 17570479, 8861947, 19561641]; Ser399 [HPRD, KEA, PhosphoSite, SIGNOR, Sparser, dbPTM, phosphoELM; PMID 14536078, 18691976, 15364936, 22558078]
CCNO: Ser81 [PhosphoSite, SIGNOR; PMID 25364462]
CCP110: Ser45 [HPRD, KEA, PhosphoSite, SIGNOR; PMID 12361598]; Ser170 [HPRD, KEA, PhosphoSite, SIGNOR; PMID 12361598]; Thr194 [HPRD, KEA, PhosphoSite, SIGNOR; PMID 12361598]; Ser366 [HPRD, KEA, PhosphoSite, SIGNOR; PMID 12361598, 19413330]; Ser372 [HPRD, KEA, PhosphoSite, SIGNOR; PMID 12361598, 19413330]; Ser400 [HPRD, KEA, PhosphoSite, SIGNOR; PMID 12361598]; Ser516 [HPRD, KEA, PhosphoSite, SIGNOR; PMID 12361598]; Thr566 [HPRD, KEA, PhosphoSite, SIGNOR; PMID 12361598]
CDC25A: Ser18 [KEA; PMID 12411508]; Ser116 [KEA; PMID 12411508]; Ser263 [SIGNOR; PMID 17110335]; Ser283 [PhosphoSite, REACH; PMID 27580187]
CDC25C: Ser214 [HPRD, PhosphoSite, REACH, SIGNOR, phosphoELM; PMID 20530684]
CDC5L: Ser410 [PhosphoSite]; Thr411 [PhosphoSite]
CDC6: Ser54 [HPRD, KEA, PhosphoSite, REACH, RLIMS-P, SIGNOR, Sparser, phosphoELM; PMID 10339564, 18691976, 20068231, 9889196, 17570479, 18053699, 29636547, 29760377, 30241373]; Ser74 [BEL-Large-Corpus, HPRD, KEA, PhosphoSite, RLIMS-P, SIGNOR, phosphoELM; PMID 10339564, 9889196, 17570479, 15212693, 23479742, 24216307]; Ser106 [BEL-Large-Corpus, HPRD, KEA, PhosphoSite, SIGNOR, phosphoELM; PMID 10339564]
CDC7: Thr376 [HPRD, KEA, PhosphoSite, REACH, RLIMS-P, SIGNOR, Sparser; PMID 10846177, 27611229]
CDH1: Ser36 [SIGNOR; PMID 23972993]; Thr40 [SIGNOR; PMID 23972993]
CDK16: Ser138 [PhosphoSite]; Ser169 [HPRD, PhosphoSite, phosphoELM]; Ser212 [HPRD, PhosphoSite, phosphoELM]
CDK2: Tyr19 [HPRD, KEA, PhosphoSite, phosphoELM; PMID 16497976, 17192257]; Thr160 [HPRD, KEA, PhosphoSite, RLIMS-P, SIGNOR, phosphoELM; PMID 15671017, 17361108]
CDK7: Ser164 [HPRD, KEA, PhosphoSite, SIGNOR, Sparser, dbPTM, phosphoELM; PMID 11113184, 18669648, 18691976, 19651622, 20068231, 17192257, 17570479, 9725911, 8939668, 9832506]; Thr170 [BEL-Large-Corpus, HPRD, KEA, PhosphoSite, RLIMS-P, SIGNOR, Sparser, dbPTM, phosphoELM; PMID 11113184, 18212344, 18669648, 18691976, 18767875, 19651622, 19664995, 20068231, 20166139, 17192257, 9725911, 15212693, 8939668, 15530371, 18220336, 19369195, 19690332, 9832506]
CDK9: Ser90 [PhosphoSite, REACH, RLIMS-P, Sparser; PMID 23140174, 24759213, 26178009, 28677499, 29792216, 31866988]
CDKN1A: Ser130 [BEL-Large-Corpus, HPRD, KEA, PhosphoSite, REACH, RLIMS-P, SIGNOR, Sparser, phosphoELM; PMID 12058028, 12730199, 16964243, 15212693, 15964852, 19440234, 20100570, 20519948, 23737759, 25463440, 29899857, 31575057, 33166394]
CDKN1B: Ser10 [BEL-Large-Corpus, KEA, Sparser; PMID 12042314, 12093740, 12482975, 14504289, 15302935, 15735731, 17570479, 15212693, 18384876]; Thr187 [HPRD, KEA, PhosphoSite, REACH, RLIMS-P, SIGNOR, Sparser, phosphoELM; PMID 10831586, 12042314, 12700233, 15735731, 17254966, 9192873, 10679394, 11223033, 11463388, 11485822, 11565035, 12188931, 12753918, 14597415, 15011833, 15122251, 15475007, 15980415, 15996662, 16229012, 16492801, 16780593, 17088910, 17096381, 17254967, 17409098, 17602833, 17671428, 17997402, 18384876, 18615582, 19204084, 19648963, 19908243, 20519948, 20810788, 21187893, 21423214, 21424700, 22028818, 22120635, 22492278, 22721951, 22733130, 22988851, 23029392, 23255047, 23409140, 23589337, 23762493, 24336329, 25463440, 25486476, 25818643, 26279144, 26416244, 26701207, 26987798, 27282251, 28488737, 28601655, 30003124, 30534074, 30992462, 31080801, 31822694, 32429232, 33166394, 33422522, 34068643, 34407842, 9388487, 9399644]
CDKN2D: Ser76 [HPRD, KEA, PhosphoSite, SIGNOR, phosphoELM; PMID 17570479, 22558186]; Thr141 [SIGNOR; PMID 22558186]
CDT1: Thr29 [HPRD, PhosphoSite, REACH, RLIMS-P, Sparser, phosphoELM; PMID 15855168, 18053699, 30241373, 34068957]; Ser31 [HPRD, PhosphoSite, phosphoELM]
CDX2: Ser283 [HPRD, KEA, PhosphoSite, SIGNOR; PMID 16027724]; Ser287 [HPRD, KEA, SIGNOR; PMID 16027724]; Ser291 [HPRD, KEA, PhosphoSite, SIGNOR; PMID 16027724]; Ser295 [HPRD, KEA, PhosphoSite, SIGNOR; PMID 16027724]
CEBPB: Ser76 [PhosphoSite]; Thr235 [KEA, REACH, RLIMS-P, SIGNOR, Sparser; PMID 17570479, 17601773, 20818427, 22369944]
CENPA: Ser19 [PhosphoSite]
CENPF: Thr154 [HPRD, PhosphoSite]; Ser156 [HPRD, PhosphoSite, phosphoELM]
CEP76: Ser83 [PhosphoSite, RLIMS-P, SIGNOR; PMID 27065328]
CHD4: Thr529 [HPRD, PhosphoSite, phosphoELM]; Ser531 [HPRD, PhosphoSite, phosphoELM]
CHD7: Ser2471 [PhosphoSite]; Thr2472 [HPRD, PhosphoSite]
CHEK1: Ser286 [HPRD, PhosphoSite, REACH, SIGNOR, Sparser, phosphoELM; PMID 18983824, 21765472, 21907702, 24242917]; Ser301 [HPRD, PhosphoSite, REACH, RLIMS-P, SIGNOR, Sparser, phosphoELM; PMID 18983824, 21765472, 21907702, 24242917]
CIC: Thr583 [HPRD, PhosphoSite, phosphoELM]; Ser585 [PhosphoSite]
COIL: Ser184 [HPRD, KEA, PhosphoSite, SIGNOR, phosphoELM; PMID 11102515, 17570479]
CRMP1: Thr509 [PhosphoSite]; Thr623 [HPRD, PhosphoSite]
CROCC: Ser763 [PhosphoSite]; Ser1460 [PhosphoSite, RLIMS-P, SIGNOR; PMID 22610972]
CRTC2: Ser433 [HPRD, PhosphoSite]
CSNK2A1: Thr344 [HPRD, PhosphoSite, phosphoELM]; Thr360 [HPRD, PhosphoSite, phosphoELM]; Ser362 [HPRD, PhosphoSite, phosphoELM]; Ser370 [HPRD, PhosphoSite, phosphoELM]
CSNK2B: Ser209 [HPRD, PhosphoSite, phosphoELM]
CTTN: Ser368 [HPRD, PhosphoSite, phosphoELM]; Ser405 [PhosphoSite]
CTTNBP2NL: Ser563 [HPRD, PhosphoSite, phosphoELM]
DAB1: Ser491 [HPRD, PhosphoSite, phosphoELM]; Ser515 [HPRD, phosphoELM]
DBNL: Ser283 [HPRD, PhosphoSite]; Ser284 [HPRD, PhosphoSite, phosphoELM]
DDX3X: Thr204 [HPRD, PhosphoSite, phosphoELM]
DHX38: Ser232 [PhosphoSite]; Ser234 [PhosphoSite]
DIAPH3: Thr19 [PhosphoSite]
DLG1: Ser158 [HPRD, PhosphoSite, REACH, SIGNOR, Sparser; PMID 19066288]; Ser443 [PhosphoSite, REACH, SIGNOR, Sparser; PMID 19066288]
DLGAP5: Thr342 [PhosphoSite]; Thr344 [HPRD, PhosphoSite, phosphoELM]
DMAP1: Thr445 [HPRD, PhosphoSite, phosphoELM]; Ser448 [HPRD, PhosphoSite]
DNM1L: Ser616 [HPRD, PhosphoSite, phosphoELM]
DNM2: Ser764 [HPRD, PhosphoSite, REACH, phosphoELM; PMID 27725702]
DNMT1: Ser154 [PhosphoSite, REACH, SIGNOR; PMID 21565170]
DPF2: Thr176 [HPRD, PhosphoSite, phosphoELM]; Thr248 [HPRD, PhosphoSite]; Ser251 [PhosphoSite]
DPYSL3: Thr621 [PhosphoSite]; Thr622 [HPRD, PhosphoSite]; Thr623 [HPRD, PhosphoSite, phosphoELM]
DTL: Ser428 [HPRD, PhosphoSite]; Thr429 [PhosphoSite]; Thr464 [PhosphoSite]
E2F5: Thr261 [SIGNOR; PMID 10783242]
EEF2: Thr435 [HPRD, PhosphoSite]; Ser595 [PhosphoSite, REACH, RLIMS-P, Sparser; PMID 23184662, 24167567, 24958351, 30218597, 31108082]
EFHD2: Ser74 [HPRD, PhosphoSite, phosphoELM]; Ser76 [HPRD, PhosphoSite, phosphoELM]
EGLN2: Ser130 [PhosphoSite, REACH, RLIMS-P; PMID 26644182]
EIF2A: Ser517 [HPRD, PhosphoSite, phosphoELM]; Thr518 [HPRD, PhosphoSite, phosphoELM]
EIF4A3: Thr163 [HPRD, PhosphoSite, REACH, Sparser, phosphoELM; PMID 33008628]
EIF4G1: Thr647 [PhosphoSite]; Thr654 [HPRD, PhosphoSite, phosphoELM]
ELAVL1: Ser202 [HPRD, PhosphoSite, phosphoELM]
ELF4: Thr643 [HPRD, PhosphoSite, phosphoELM]; Ser648 [HPRD, PhosphoSite, RLIMS-P, phosphoELM; PMID 16581786]
ELK4: Thr194 [PhosphoSite, REACH, SIGNOR, Sparser; PMID 26028036]; Ser387 [PhosphoSite, REACH, SIGNOR, Sparser; PMID 26028036]
EML3: Thr881 [HPRD, PhosphoSite, phosphoELM]; Ser883 [PhosphoSite]
EPB41L3: Thr466 [PhosphoSite]; Thr467 [PhosphoSite]; Ser960 [PhosphoSite]; Ser962 [HPRD, PhosphoSite, phosphoELM]
ERAL1: Ser173 [HPRD, PhosphoSite]
ESR1: Ser104 [HPRD, PhosphoSite, SIGNOR, dbPTM, phosphoELM; PMID 10428798]; Ser106 [HPRD, KEA, PhosphoSite, SIGNOR, dbPTM, phosphoELM; PMID 17570479, 10428798]; Ser118 [HPRD, PhosphoSite, SIGNOR, phosphoELM; PMID 10428798]; Ser294 [PhosphoSite, SIGNOR; PMID 23390529]; Ser341 [PhosphoSite]
ETAA1: Ser95 [PhosphoSite]; Ser111 [PhosphoSite]
EYA3: Ser266 [HPRD, PhosphoSite, phosphoELM]; Thr268 [PhosphoSite]; Thr269 [PhosphoSite]; Ser271 [PhosphoSite]
EZH2: Thr345 [PhosphoSite, REACH, RLIMS-P, SIGNOR, Sparser, dbPTM; PMID 21123648, 21659531, 23549878, 25334066, 25800736, 29576612, 30093632, 32873321, 33519211, 20935635]; Thr350 [PhosphoSite]; Thr416 [PhosphoSite, REACH, RLIMS-P, SIGNOR, Sparser; PMID 23241245, 26279746, 27863310, 31704972, 33247371, 33308321]
FAM168B: Thr57 [PhosphoSite]
FEN1: Ser187 [REACH, dbPTM; PMID 20729856, 20929870, 23451868, 32743345, 33827468]
FOXC1: Thr68 [PhosphoSite]
FOXK2: Ser373 [HPRD, PhosphoSite, SIGNOR, phosphoELM; PMID 20810654]; Ser428 [HPRD, PhosphoSite, SIGNOR, phosphoELM; PMID 20810654]
FOXM1: Thr596 [KEA, PhosphoSite, phosphoELM; PMID 15024056]; Thr611 [HPRD, KEA, REACH, SIGNOR; PMID 15024056, 28387346]; Thr649 [HPRD, KEA, PhosphoSite, phosphoELM; PMID 15024056]
FOXO1: Ser249 [NCI-PID, PhosphoSite, REACH, RLIMS-P, SIGNOR, Sparser; PMID 17038621, 19124971, 19473886, 19652536, 20148668, 21106439, 23029264, 24948874, 27035875, 28774834, 29433737, 32075913, 33419963, 33506782, 33976536]; Ser298 [PhosphoSite, Sparser; PMID 20148668]
FZR1: Ser40 [PhosphoSite]; Thr121 [PhosphoSite]; Ser151 [HPRD, KEA, PhosphoSite, SIGNOR, phosphoELM; PMID 12560341, 18669648, 20068231]; Ser163 [HPRD, KEA, PhosphoSite, SIGNOR, phosphoELM; PMID 12560341]
GATA3: Thr156 [PhosphoSite, REACH, SIGNOR; PMID 27053161, 24820417]
GATAD2A: Ser598 [HPRD, PhosphoSite, phosphoELM]; Ser600 [PhosphoSite]
GIGYF2: Ser30 [HPRD, PhosphoSite, phosphoELM]; Ser593 [PhosphoSite]; Ser614 [HPRD, PhosphoSite, phosphoELM]
GMPS: Ser313 [PhosphoSite]; Thr318 [HPRD, PhosphoSite]
GORASP2: Thr225 [HPRD, PhosphoSite, phosphoELM]
GRIN2A: Ser1232 [HPRD, phosphoELM]
GRK2: Ser670 [HPRD, PhosphoSite, REACH, SIGNOR, Sparser, phosphoELM; PMID 20080565, 21852138, 31432234, 33806062]
GTF2F1: Thr445 [HPRD, PhosphoSite, phosphoELM]; Thr446 [HPRD, PhosphoSite, phosphoELM]
GTF2I: Thr556 [HPRD, PhosphoSite, phosphoELM]; Thr558 [HPRD, PhosphoSite, phosphoELM]
H1-1: Thr152 [PhosphoSite]
H1-4: Thr18 [HPRD, PhosphoSite, phosphoELM]; Thr146 [PhosphoSite]
HIRA: Thr555 [HPRD, KEA, PhosphoSite, RLIMS-P, SIGNOR, dbPTM, phosphoELM; PMID 11238922, 19413330]; Thr583 [HPRD, PhosphoSite, phosphoELM]; Ser584 [HPRD, PhosphoSite, phosphoELM]; Thr586 [HPRD, PhosphoSite, phosphoELM]; Thr588 [PhosphoSite]; Ser687 [HPRD, KEA, PhosphoSite, phosphoELM; PMID 11238922, 20068231]
HMGA1: Ser36 [HPRD, PhosphoSite, SIGNOR; PMID 17960875]
HMGN5: Thr31 [HPRD, PhosphoSite, phosphoELM]
HNRNPD: Thr193 [HPRD, PhosphoSite, phosphoELM]
HNRNPH1: Ser104 [HPRD, PhosphoSite, phosphoELM]
HNRNPH2: Ser104 [HPRD, PhosphoSite, phosphoELM]
HNRNPK: Ser216 [HPRD, PhosphoSite, Sparser, phosphoELM; PMID 30836866]; Ser284 [PhosphoSite, Sparser; PMID 30836866]
HNRNPUL1: Ser716 [HPRD, PhosphoSite, phosphoELM]; Ser718 [HPRD, PhosphoSite, phosphoELM]
ID2: Ser5 [HPRD, KEA, REACH, SIGNOR, Sparser, phosphoELM; PMID 9029153, 14733935, 28122577]
ID3: Ser5 [HPRD, KEA, PhosphoSite, REACH, SIGNOR, phosphoELM; PMID 9372912, 28122577]
IDH1: Thr157 [SIGNOR; PMID 34929314]
IDH2: Thr197 [SIGNOR; PMID 34929314]
ILF3: Thr363 [PhosphoSite]; Thr364 [HPRD, PhosphoSite, phosphoELM]; Thr368 [HPRD, PhosphoSite, phosphoELM]; Ser382 [HPRD, PhosphoSite, Sparser, phosphoELM; PMID 33473134]; Ser384 [HPRD, PhosphoSite, phosphoELM]
ILRUN: Ser215 [HPRD, PhosphoSite, phosphoELM]
IMPDH2: Ser122 [HPRD, PhosphoSite, phosphoELM]
INCA1: Ser23 [HPRD, PhosphoSite, SIGNOR; PMID 15159402]; Thr182 [HPRD, PhosphoSite]; Ser191 [HPRD, PhosphoSite, SIGNOR; PMID 15159402]
ING5: Thr152 [PhosphoSite, REACH, RLIMS-P, SIGNOR; PMID 25860957]
INO80E: Ser154 [PhosphoSite]
IREB2: Ser157 [PhosphoSite]
ITGB3BP: Ser33 [PhosphoSite]; Ser46 [PhosphoSite]; Ser72 [PhosphoSite]; Ser85 [PhosphoSite]
JPT2: Ser97 [HPRD, PhosphoSite, phosphoELM]
KAT7: Thr88 [HPRD, PhosphoSite, REACH, phosphoELM; PMID 23955388, 33014433]
KCNAB2: Ser31 [PhosphoSite]
KDM2A: Thr550 [HPRD, PhosphoSite, phosphoELM]
KIF11: Thr926 [HPRD, PhosphoSite, phosphoELM]
KIF22: Ser462 [HPRD, PhosphoSite]; Thr463 [HPRD, KEA, PhosphoSite, phosphoELM; PMID 17570479]
KLF10: Ser206 [PhosphoSite, REACH, RLIMS-P, SIGNOR, Sparser; PMID 25728284]
KMT2D: Thr5374 [PhosphoSite]
LARP1: Thr226 [PhosphoSite]; Thr303 [PhosphoSite]; Thr572 [HPRD, PhosphoSite, phosphoELM]; Thr649 [PhosphoSite]; Ser697 [HPRD, PhosphoSite, phosphoELM]; Ser774 [PhosphoSite]
LIG1: Ser51 [HPRD, PhosphoSite, SIGNOR, phosphoELM; PMID 12851383]; Ser76 [HPRD, PhosphoSite, SIGNOR, phosphoELM; PMID 12851383]; Ser91 [PhosphoSite, SIGNOR; PMID 12851383]; Thr195 [HPRD, PhosphoSite, phosphoELM]; Thr197 [HPRD, PhosphoSite, phosphoELM]; Thr233 [HPRD, PhosphoSite, phosphoELM]
LIG3: Thr191 [PhosphoSite]; Ser210 [HPRD, PhosphoSite, SIGNOR, phosphoELM; PMID 17040896]; Ser913 [HPRD, PhosphoSite]
LMNA: Thr19 [HPRD, KEA, PhosphoSite, phosphoELM; PMID 17570479]; Ser22 [HPRD, KEA, PhosphoSite, phosphoELM; PMID 17570479]
LMNB1: Ser23 [HPRD, PhosphoSite, phosphoELM]; Ser393 [HPRD, PhosphoSite, phosphoELM]
LMNB2: Ser37 [HPRD, PhosphoSite, phosphoELM]; Thr39 [HPRD, PhosphoSite, phosphoELM]
LRCH3: Ser419 [HPRD, PhosphoSite, phosphoELM]
LRWD1: Ser243 [HPRD, PhosphoSite, phosphoELM]; Ser245 [HPRD, PhosphoSite]
MACF1: Thr5255 [PhosphoSite]; Thr7213 [PhosphoSite]
MAP2K1: Thr286 [HPRD, PhosphoSite, phosphoELM]
MAP3K11: Ser770 [SIGNOR; PMID 35843311]
MAPT: Ser202 [PhosphoSite]; Thr205 [PhosphoSite]; Thr231 [PhosphoSite]; Ser537 [HPRD, PhosphoSite, phosphoELM]; Thr540 [HPRD, PhosphoSite, phosphoELM]; Thr547 [HPRD, KEA, PhosphoSite, phosphoELM; PMID 17570479]; Thr552 [HPRD, PhosphoSite, phosphoELM]; Thr566 [HPRD, PhosphoSite, phosphoELM]; Ser570 [HPRD, PhosphoSite, phosphoELM]; Thr708 [HPRD, PhosphoSite, phosphoELM]; Ser731 [HPRD, PhosphoSite, phosphoELM]; Ser739 [HPRD, PhosphoSite, phosphoELM]
MARCKS: Ser26 [HPRD, PhosphoSite, Sparser, phosphoELM; PMID 23634231]; Ser27 [HPRD, PhosphoSite, phosphoELM]; Ser118 [HPRD, PhosphoSite, phosphoELM]; Ser131 [HPRD, PhosphoSite]; Ser132 [HPRD, PhosphoSite]; Thr133 [PhosphoSite]; Ser134 [HPRD, PhosphoSite]; Ser135 [HPRD, PhosphoSite, phosphoELM]; Ser147 [HPRD, PhosphoSite, phosphoELM]; Thr150 [HPRD, PhosphoSite, phosphoELM]
MASTL: Thr194 [PhosphoSite, SIGNOR; PMID 24391510]
MCL1: Ser64 [PhosphoSite, REACH, Sparser; PMID 19652536, 27166195]; Thr70 [PhosphoSite, REACH, Sparser; PMID 27166195]; Thr92 [PhosphoSite, RLIMS-P; PMID 26219338]; Ser121 [PhosphoSite, RLIMS-P; PMID 26219338]; Thr163 [PhosphoSite]
MCM2: Ser13 [HPRD, KEA, PhosphoSite, SIGNOR, phosphoELM; PMID 16446360]; Ser27 [HPRD, KEA, PhosphoSite, phosphoELM; PMID 17570479]; Ser40 [HPRD, KEA, PhosphoSite, phosphoELM; PMID 16446360]; Ser41 [HPRD, KEA, PhosphoSite, Sparser, phosphoELM; PMID 16446360, 17570479, 26549452]; Ser53 [HPRD, KEA, PhosphoSite, phosphoELM; PMID 16446360]; Ser108 [HPRD, KEA, PhosphoSite, phosphoELM; PMID 16446360]; Ser139 [HPRD, KEA, PhosphoSite, phosphoELM; PMID 16899510]
MCM3: Thr722 [PhosphoSite, REACH, RLIMS-P, SIGNOR, Sparser; PMID 21965652, 30062004]; Thr767 [HPRD, PhosphoSite, phosphoELM]
MCM3AP: Ser508 [SIGNOR; PMID 11526238]
MCM4: Ser3 [HPRD, KEA, PhosphoSite; PMID 16519687, 19651622, 20068231, 11454864, 16517729]; Thr7 [HPRD, KEA, PhosphoSite, phosphoELM; PMID 16517729, 16519687, 12714602]; Thr19 [HPRD, KEA, PhosphoSite, SIGNOR, phosphoELM; PMID 12714602, 16964243, 20068231, 11454864, 16517729, 16519687]; Ser32 [HPRD, KEA, PhosphoSite, SIGNOR, phosphoELM; PMID 12714602, 18669648, 20068231, 16517729, 16519687, 17081983]; Thr53 [HPRD, PhosphoSite]; Ser54 [HPRD, KEA, PhosphoSite, SIGNOR, phosphoELM; PMID 16517729, 16519687, 12714602]; Thr110 [HPRD, KEA, PhosphoSite, SIGNOR, phosphoELM; PMID 12714602, 17924679, 18669648, 20068231, 16517729, 16519687]
MCM7: Ser121 [PhosphoSite, REACH; PMID 30062004]; Ser365 [HPRD, PhosphoSite]
MDC1: Thr341 [HPRD, PhosphoSite, phosphoELM]; Ser1068 [HPRD, PhosphoSite, phosphoELM]; Thr1630 [HPRD, PhosphoSite, phosphoELM]
MDM2: Thr216 [KEA; PMID 11359766]
MECOM: Ser436 [PhosphoSite]; Ser624 [PhosphoSite, SIGNOR; PMID 33082307]
MED1: Ser1207 [HPRD, PhosphoSite, phosphoELM]; Thr1215 [HPRD, PhosphoSite, phosphoELM]
MICALL1: Thr469 [HPRD, PhosphoSite, phosphoELM]; Ser470 [HPRD, PhosphoSite, phosphoELM]; Ser471 [HPRD, PhosphoSite, phosphoELM]; Ser619 [HPRD, PhosphoSite]; Ser620 [PhosphoSite]; Ser621 [HPRD, PhosphoSite, phosphoELM]
MIR9-1HG: Ser60 [phosphoELM]
MKI67: Ser357 [HPRD, PhosphoSite, phosphoELM]
MRPS18B: Ser49 [HPRD, PhosphoSite]
MRTFA: Thr573 [PhosphoSite]
MTA1: Ser522 [HPRD, PhosphoSite, phosphoELM]
MTA2: Ser435 [HPRD, PhosphoSite, phosphoELM]; Thr438 [PhosphoSite, phosphoELM]; Thr439 [PhosphoSite]; Ser440 [PhosphoSite]
MTHFD1L: Ser357 [PhosphoSite]
MYBL2: Thr266 [HPRD, KEA, PhosphoSite, SIGNOR, phosphoELM; PMID 10593981, 20068231, 17081983]; Ser283 [KEA; PMID 10593981]; Ser393 [HPRD, KEA, PhosphoSite, SIGNOR, phosphoELM; PMID 10593981, 15302935]; Thr405 [HPRD, KEA, PhosphoSite, SIGNOR; PMID 10593981]; Thr440 [HPRD, KEA, SIGNOR, dbPTM; PMID 10095772]; Thr444 [HPRD, KEA, SIGNOR, dbPTM, phosphoELM; PMID 9840932, 17570479, 10095772]; Ser452 [HPRD, KEA, PhosphoSite, SIGNOR; PMID 10593981]; Thr487 [HPRD, KEA, PhosphoSite, SIGNOR, dbPTM, phosphoELM; PMID 9840932]; Thr494 [HPRD, KEA, PhosphoSite, RLIMS-P, SIGNOR, dbPTM, phosphoELM; PMID 9840932, 17570479, 10095772]; Thr515 [HPRD, KEA, SIGNOR; PMID 10593981]; Thr518 [HPRD, KEA, PhosphoSite, SIGNOR; PMID 10593981]; Thr520 [HPRD, KEA, PhosphoSite, SIGNOR, dbPTM; PMID 10095772, 10593981]; Ser577 [HPRD, KEA, PhosphoSite, SIGNOR, dbPTM, phosphoELM; PMID 9840932, 17570479, 10095772]; Ser581 [KEA; PMID 10593981, 11264176, 9840932]